R.g.-Keto I
KEGG compound C16277

Properties:
Formula: C41H58O2
Exact mass: 582.4437
Mol weight: 582.90

Reactions:
Lycopene <=> R.g.-Keto I (R07846)
R.g.-Keto I <=> R.g.-Keto III (R07847)
R.g.-Keto I <=> Thiothece-474 (R07848)

Pathways:
Carotenoid biosynthesis (map00906)

Classification:
Lipids > PR  Prenol lipids > PR01 Isoprenoids > PR0107 C40 isoprenoids (tetraterpenes)

Cross-references:
PubChem: 47205585
ChEBI: 80414
LIPIDMAPS: LMPR01070490
KNApSAcK: C00022999
J-GLOBAL: J2.799.369I
